ATP6V0C (Homo sapiens): relations recorded in HumanCyc
These relations were computed from reaction records, so a cited paper may support only one of the underlying steps.

ATP6V0C catalyses a step that follows the step catalysed by AK1 [PMID 40615, 9572882, 9916796, 10888887, 11912132, 17662945 and 3 more]; AK2 [PMID 9572882, 9916796, 10888887, 18157129, 18632794, 19113919]; AK3 [PMID 9572882, 9916796, 10888887, 18157129, 18632794, 19113919]; AK4 [PMID 9572882, 9916796, 10888887, 18157129, 18632794, 19113919]; AK5 [PMID 9572882, 9916796, 10215863, 10888887, 18157129, 18632794 and 1 more]; AK7 [PMID 9572882, 9916796, 10888887, 18157129, 18632794, 19113919]; AK8 [PMID 9572882, 9916796, 10888887, 18157129, 18632794, 19113919]; DNM1 [PMID 9572882, 9916796, 10888887, 18157129, 18632794, 19113919]; DNM1L [PMID 9572882, 9916796, 10888887, 18157129, 18632794, 19113919]; DNM2 [PMID 9572882, 9916796, 10888887, 18157129, 18632794, 19113919]; DNM3 [PMID 9572882, 9916796, 10888887, 18157129, 18632794, 19113919]; GUK1 [PMID 177353, 211390, 6248551, 8663313, 9572882, 9916796 and 5 more]; LHPP [PMID 9572882, 9916796, 10888887, 18157129, 18632794, 19113919]; LSG1 [PMID 9572882, 9916796, 10888887, 18157129, 18632794, 19113919]; MTG1 [PMID 9572882, 9916796, 10888887, 18157129, 18632794, 19113919]; NADK [PMID 9572882, 9916796, 10888887, 11594753, 18157129, 18632794 and 1 more]; NAXD [PMID 9572882, 9916796, 10888887, 18157129, 18632794, 19113919 and 1 more]; NME1 [PMID 9572882, 9916796, 9924799, 10224039, 10888887, 12628346 and 3 more]; NME2 [PMID 9572882, 9916796, 9924799, 10224039, 10888887, 12628346 and 3 more]; NME2P1 [PMID 9572882, 9916796, 10888887, 18157129, 18632794, 19113919]; NME3 [PMID 9572882, 9916796, 10224039, 10888887, 12628346, 18157129 and 2 more]; NME4 [PMID 9098850, 9572882, 9916796, 10224039, 10888887, 12628346 and 3 more]; NME5 [PMID 9572882, 9916796, 10224039, 10888887, 12628346, 18157129 and 2 more]; NME6 [PMID 9572882, 9916796, 10224039, 10888887, 12628346, 18157129 and 2 more]; NME7 [PMID 9572882, 9916796, 10224039, 10888887, 12628346, 18157129 and 2 more].
ATP6V0C catalyses a step that follows the step catalysed by NOCT [PMID 9572882, 9916796, 10888887, 18157129, 18632794, 19113919 and 1 more]; NTPCR [PMID 9572882, 9916796, 10888887, 17291528, 18157129, 18632794 and 1 more]; PPA1 [PMID 9572882, 9916796, 10888887, 18157129, 18632794, 19113919]; PPA2 [PMID 9572882, 9916796, 10888887, 18157129, 18632794, 19113919]; PRUNE1 [PMID 9572882, 9916796, 10888887, 18157129, 18632794, 19113919].
ATP6V0C catalyses a step that precedes the step catalysed by ADCY1 [PMID 9572882, 9916796, 10888887, 18157129, 18632794, 19113919]; ADCY10 [PMID 9572882, 9916796, 10888887, 18157129, 18632794, 19113919]; ADCY2 [PMID 9572882, 9916796, 10888887, 18157129, 18632794, 19113919]; ADCY3 [PMID 9572882, 9916796, 10888887, 18157129, 18632794, 19113919]; ADCY4 [PMID 9572882, 9916796, 10888887, 18157129, 18632794, 19113919]; ADCY5 [PMID 9572882, 9916796, 10888887, 18157129, 18632794, 19113919]; ADCY6 [PMID 9572882, 9916796, 10888887, 18157129, 18632794, 19113919]; ADCY7 [PMID 9572882, 9916796, 10888887, 18157129, 18632794, 19113919]; ADCY8 [PMID 9572882, 9916796, 10888887, 18157129, 18632794, 19113919]; ADCY9 [PMID 9572882, 9916796, 10888887, 18157129, 18632794, 19113919]; CGAS [PMID 9572882, 9916796, 10888887, 18157129, 18632794, 19113919 and 1 more]; ENTPD1 [PMID 8529670, 8955160, 9572882, 9916796, 10888887, 18157129 and 2 more]; ENTPD3 [PMID 9572882, 9916796, 10888887, 18157129, 18632794, 19113919]; ENTPD8 [PMID 9572882, 9916796, 10888887, 18157129, 18632794, 19113919]; NADK [PMID 9572882, 9916796, 10888887, 11594753, 18157129, 18632794 and 1 more]; NME1 [PMID 9572882, 9916796, 9924799, 10224039, 10888887, 12628346 and 3 more]; NME2 [PMID 9572882, 9916796, 9924799, 10224039, 10888887, 12628346 and 3 more]; NME2P1 [PMID 9572882, 9916796, 10888887, 18157129, 18632794, 19113919]; NME3 [PMID 9572882, 9916796, 10224039, 10888887, 12628346, 18157129 and 2 more]; NME4 [PMID 9098850, 9572882, 9916796, 10224039, 10888887, 12628346 and 3 more]; NME5 [PMID 9572882, 9916796, 10224039, 10888887, 12628346, 18157129 and 2 more]; NME6 [PMID 9572882, 9916796, 10224039, 10888887, 12628346, 18157129 and 2 more]; NME7 [PMID 9572882, 9916796, 10224039, 10888887, 12628346, 18157129 and 2 more]; OAS1 [PMID 3753689, 9572882, 9916796, 10888887, 18157129, 18632794 and 1 more]; OAS2 [PMID 3350819, 9572882, 9916796, 10888887, 18157129, 18632794 and 1 more].
ATP6V0C catalyses a step that precedes the step catalysed by OAS3 [PMID 3350819, 9572882, 9880533, 9916796, 10888887, 18157129 and 2 more].